One subsystem of hp26695 (BioModels MODEL2404260001), a genome-scale metabolic model of an unnamed organism: 1 reaction and 1 gene.
The model assigns no subsystems; reactions are grouped by the KEGG pathway of their KEGG reaction, so a group may be only a fragment of its pathway.

reaction | equation | compartment | EC | gene rule | PMID
Acetyl-CoA C-acetyltransferase | 2 Acetyl-CoA <-> Acetoacetyl-CoA + CoA | cytosol | 2.3.1.9 | HP0690 | -

Subsystem: Benzoate degradation